ATP25 (SGD:S000004704)
Organism: Saccharomyces cerevisiae S288C
Type: Gene Ontology causal activity model

Annotated activities:
- ATP25 has no recorded molecular function [GO_REF:0000015]
- ATP25 acts in mRNA stabilization (input OLI1) [PMID 18216280]
- ATP25 acts in mitochondrial proton-transporting ATP synthase complex assembly [PMID 18216280]
Other statements:
- ATP25 (located in mitochondrial inner membrane) [PMID 18216280]
- ATP25 (located in mitochondrion) [PMID 14562095]